SETD7 (SET domain containing 7, histone lysine methyltransferase)
Homo sapiens, CollecTRI2

Regulator class: candidate transcription cofactor
Content: signed links from curated resources and from text mining of abstracts (ExTRI2); counts in brackets are statements of an increase or a decrease

Activated targets (53):
- CASP3 (caspase 3): ExTRI2; PMID 30881498
- CDK2 (cyclin dependent kinase 2): ExTRI2; PMID 30106440
- ZEB1 (zinc finger E-box binding homeobox 1): ExTRI2; PMID 30674889
- CDH1 (cadherin 1): ExTRI2 (2 up, 0 down); PMID 34343833, 37723127
- KDM6B (lysine demethylase 6B): ExTRI2; PMID 18650421
- TP53 (tumor protein p53): ExTRI2 (6 up, 0 down); PMID 30881498, 34343833, 21855805, 18280244, 32178870, 21855806, 21245319, 38043199 and 3 more
- IL6 (interleukin 6): ExTRI2; PMID 31505256
- CCNE1 (cyclin E1): ExTRI2; PMID 25124555, 30106440
- ABCB11 (ATP binding cassette subfamily B member 11): ExTRI2 (3 up, 0 down); PMID 22345554
- PPARGC1A (PPARG coactivator 1 alpha): ExTRI2 (2 up, 1 down); PMID 26435321, 36285636, 27132805
- NR0B2 (nuclear receptor subfamily 0 group B member 2): ExTRI2 (2 up, 0 down); PMID 22345554
- PGC (progastricsin): ExTRI2; PMID 26701885
- TNFAIP3 (TNF alpha induced protein 3): ExTRI2; PMID 24012418
- NOS2 (nitric oxide synthase 2): ExTRI2 (2 up, 0 down); PMID 25995453
- CDKN2A (cyclin dependent kinase inhibitor 2A): ExTRI2; PMID 31570196
- KHDRBS1 (KH RNA binding domain containing, signal transduction associated 1): ExTRI2; PMID 32178870
- CCDC28B (coiled-coil domain containing 28B): ExTRI2; PMID 26701885
- HMOX2 (heme oxygenase 2): ExTRI2; PMID 26774474
- RELA (RELA proto-oncogene, NF-kB subunit): ExTRI2; PMID 20599797, 32178870, 19208907
- SREK1IP1 (SREK1 interacting protein 1): ExTRI2; PMID 26701885
- IGFBP5 (insulin like growth factor binding protein 5): ExTRI2; PMID 37723127
- SIRT5 (sirtuin 5): ExTRI2; PMID 26774474
- LTF (lactotransferrin): ExTRI2; PMID 37723127
- HIF1A (hypoxia inducible factor 1 subunit alpha): ExTRI2; PMID 38043199, 25637186
- CIDEA (cell death inducing DFFA like effector a): ExTRI2; PMID 27132805
- UCP1 (uncoupling protein 1): ExTRI2; PMID 27132805
- CD38 (CD38 molecule): ExTRI2 (2 up, 0 down); PMID 31035088
- CSN2 (casein beta): ExTRI2; PMID 37723127
- CCNA2 (cyclin A2): ExTRI2; PMID 30106440
- COL2A1 (collagen type II alpha 1 chain): ExTRI2 (2 up, 0 down); PMID 23873758
- INS (insulin): ExTRI2; PMID 26994512, 25995453, 12711597
- NLRP3 (NLR family pyrin domain containing 3): ExTRI2; PMID 35187972
- SOCS3 (suppressor of cytokine signaling 3): ExTRI2; PMID 21098664
- NEUROG1 (neurogenin 1): ExTRI2 (4 up, 0 down); PMID 20078936
- SMAD3 (SMAD family member 3): ExTRI2; PMID 29222115
- PRDM16 (PR/SET domain 16): ExTRI2; PMID 27132805
- RUNX2 (RUNX family transcription factor 2): ExTRI2 (2 up, 0 down); PMID 32102992
- TLR4 (toll like receptor 4): ExTRI2 (2 up, 0 down); PMID 36949755
- PDX1 (pancreatic and duodenal homeobox 1): ExTRI2 (2 up, 0 down); PMID 25713082
- IDH3B (isocitrate dehydrogenase (NAD(+)) 3 non-catalytic subunit beta): ExTRI2; PMID 26774474
- PPP1R12A (protein phosphatase 1 regulatory subunit 12A): ExTRI2; PMID 21115810
- KEAP1 (kelch like ECH associated protein 1): ExTRI2 (4 up, 0 down); PMID 30119254, 25301875, 37432566
- CTNNB1 (catenin beta 1): ExTRI2; PMID 36101480, 37723127, 26116705, 38043199, 27598373
- PARP1 (poly(ADP-ribose) polymerase 1): ExTRI2; PMID 38043199, 30881498, 24088713, 34343833
- CCL2 (C-C motif chemokine ligand 2): ExTRI2 (5 up, 0 down); PMID 24452638, 25817234, 31505256
- IL1B (interleukin 1 beta): ExTRI2; PMID 31505256
- CD274 (CD274 molecule): ExTRI2; PMID 37564199, 37235656
- LIN28A (lin-28 RNA binding posttranscriptional regulator A): ExTRI2; PMID 36101480, 25479749
- VEGFC (vascular endothelial growth factor C): ExTRI2 (2 up, 0 down); PMID 35600335
- GSTT2 (glutathione S-transferase theta 2 (gene/pseudogene)): ExTRI2 (2 up, 0 down); PMID 29383876
- PFKL (phosphofructokinase, liver type): ExTRI2; PMID 26774474
- LAPTM5 (lysosomal protein transmembrane 5): ExTRI2 (2 up, 0 down); PMID 38018874
- PKNOX1 (PBX/knotted 1 homeobox 1): ExTRI2; PMID 26453063

Repressed targets (27):
- ALDOA (aldolase, fructose-bisphosphate A): ExTRI2; PMID 34692483
- ALDOB (aldolase, fructose-bisphosphate B): ExTRI2; PMID 34692483
- CAT (catalase): ExTRI2 (0 up, 3 down); PMID 35709329, 35259059
- CCND1 (cyclin D1): ExTRI2; PMID 26116705
- CTSL (cathepsin L): ExTRI2; PMID 27855638
- FOXO3 (forkhead box O3): ExTRI2; PMID 22820736
- GLI1 (GLI family zinc finger 1): ExTRI2 (0 up, 2 down); PMID 26779630
- GPX1 (glutathione peroxidase 1): ExTRI2; PMID 35259059
- HDAC6 (histone deacetylase 6): ExTRI2; PMID 32194908
- HK1 (hexokinase 1): ExTRI2; PMID 34692483
- HK2 (hexokinase 2): ExTRI2 (0 up, 2 down); PMID 34692483
- HMOX1 (heme oxygenase 1): ExTRI2 (0 up, 2 down); PMID 35259059, 30119254
- HTRA1 (HtrA serine peptidase 1): ExTRI2 (0 up, 2 down); PMID 35137483
- IFITM3 (interferon induced transmembrane protein 3): ExTRI2 (1 up, 1 down); PMID 24129573
- LDHA (lactate dehydrogenase A): ExTRI2 (0 up, 2 down); PMID 34692483
- MDM2 (MDM2 proto-oncogene): ExTRI2; PMID 26317544
- MYC (MYC proto-oncogene, bHLH transcription factor): ExTRI2 (0 up, 2 down); PMID 26116705, 34692483
- NFE2L2 (NFE2 like bZIP transcription factor 2): ExTRI2 (1 up, 2 down); PMID 26435321, 30119254, 35259059, 29383876, 37432566
- NQO1 (NAD(P)H quinone dehydrogenase 1): ExTRI2 (2 up, 1 down); PMID 29383876, 30119254
- PTGS2 (prostaglandin-endoperoxide synthase 2): ExTRI2; PMID 35259059
- SIRT1 (sirtuin 1): ExTRI2; PMID 21245319, 23873758
- SLC2A1 (solute carrier family 2 member 1): ExTRI2; PMID 34692483
- SOD2 (superoxide dismutase 2): ExTRI2 (0 up, 2 down); PMID 35709329
- SOX2 (SRY-box transcription factor 2): ExTRI2; PMID 25042802
- SUV39H1 (SUV39H1 histone lysine methyltransferase): ExTRI2; PMID 23509280
- TP73 (tumor protein p73): ExTRI2 (0 up, 2 down); PMID 20603083, 25124555
- TUBA1B (tubulin alpha 1b): ExTRI2 (1 up, 1 down); PMID 32194908

Targets with no sign in the literature, given a positive sign by the database's default rules (21):
- DRAIC (downregulated RNA in cancer, inhibitor of cell invasion and migration): ExTRI2; PMID 33336743
- TGFB1 (transforming growth factor beta 1): ExTRI2; PMID 29222115
- STAT3 (signal transducer and activator of transcription 3): ExTRI2; PMID 38043199
- KMT2D (lysine methyltransferase 2D): ExTRI2; PMID 28013028
- TWIST1 (twist family bHLH transcription factor 1): ExTRI2; PMID 32323737
- SPEN (spen family transcriptional repressor): ExTRI2; PMID 21276944
- MAPT (microtubule associated protein tau): ExTRI2; PMID 34215303
- RB1 (RB transcriptional corepressor 1): ExTRI2; PMID 20140018, 38043199
- VEGFA (vascular endothelial growth factor A): ExTRI2; PMID 32323737
- UHRF1 (ubiquitin like with PHD and ring finger domains 1): ExTRI2; PMID 31964471
- DNMT1 (DNA methyltransferase 1): ExTRI2; PMID 22007908, 24088713, 19098913, 19684477, 24492612
- YY1 (YY1 transcription factor): ExTRI2; PMID 37286143, 38043199
- E2F1 (E2F transcription factor 1): ExTRI2; PMID 30106440, 34343833, 25124555, 28819408, 32178870, 38043199, 20603083
- RPL29 (ribosomal protein L29): ExTRI2; PMID 29959229
- PLK1 (polo like kinase 1): ExTRI2; PMID 31863092
- KDM4A (lysine demethylase 4A): ExTRI2; PMID 37870957
- S100A12 (S100 calcium binding protein A12): ExTRI2; PMID 32582175
- YY2 (YY2 transcription factor): ExTRI2; PMID 29098080
- SRF (serum response factor): ExTRI2; PMID 33564100
- CHPT1 (choline phosphotransferase 1): ExTRI2; PMID 37723127
- AR (androgen receptor): ExTRI2; PMID 3711440, 20959290, 21273441
